Pathway figure: Schematic diagram depicts the mechanism of punicalagin‐mediated SIRT1 upregulation in counteracting MAB infection within macrophages
Paper: Punicalagin Enhances Autophagy Through Sirtuin 1/FoxO3a Axis to Inhibit Intracellular Mycobacterium Abscessus Infection. Kefan Bi, et al. Adv Sci (Weinh). 2026 Jan;13(2). PMC12786361, F7

Caption: Schematic diagram depicts the mechanism of punicalagin‐mediated SIRT1 upregulation in counteracting MAB infection within macrophages. Punicalagin activates SIRT1, which upregulates FOXO3a, enhancing its transcriptional activity. The SIRT1/FOXO3a axis suppresses apoptosis and protects mitochondria from oxidative damage. Simultaneously, SIRT1 promotes autophagy, which is inhibited by the activation of the PI3K/Akt/mTOR pathway, enhancing autophagosome formation and phagosome‐lysosome fusion, reducing suppressed MAB‐containing phagosomes. Arrows denote activation or progression, illustrating punicalagin's role in boosting mitochondrial protection and autophagic clearance of intracellular MAB
